iAPECO1_1312: Histidine Metabolism
Organism: Escherichia coli APEC O1
10 reactions and 9 genes.

1. Phosphoribosylpyrophosphate synthetase, EC 2.7.6.1
   ATP + Alpha-D-Ribose 5-phosphate <-> AMP + H+ + 5-Phospho-alpha-D-ribose 1-diphosphate  (cytosol)
   Genes: APECO1_RS06395

2. ATP phosphoribosyltransferase, EC 2.4.2.17
   ATP + 5-Phospho-alpha-D-ribose 1-diphosphate -> Diphosphate + 1-(5-Phosphoribosyl)-ATP  (cytosol)
   Genes: APECO1_RS11230

3. Phosphoribosyl-ATP pyrophosphatase, EC 3.6.1.31
   H2O + 1-(5-Phosphoribosyl)-ATP -> H+ + Diphosphate + 1-(5-Phosphoribosyl)-AMP  (cytosol)
   Genes: APECO1_RS11265

4. Phosphoribosyl-AMP cyclohydrolase, EC 3.5.4.19
   H2O + 1-(5-Phosphoribosyl)-AMP -> 1-(5-Phosphoribosyl)-5-[(5-phosphoribosylamino)methylideneamino]imidazole-4-carboxamide  (cytosol)
   Genes: APECO1_RS11265

5. 1-(5-phosphoribosyl)-5-[(5-phosphoribosylamino)methylideneamino)imidazole-4-carboxamide isomerase, EC 5.3.1.16
   1-(5-Phosphoribosyl)-5-[(5-phosphoribosylamino)methylideneamino]imidazole-4-carboxamide <-> 5-[(5-phospho-1-deoxyribulos-1-ylamino)methylideneamino]-1-(5-phosphoribosyl)imidazole-4-carboxamide  (cytosol)
   Genes: APECO1_RS11255

6. Imidazole-glycerol-3-phosphate synthase, EC 4.1.3.-, 2.4.2.-
   L-Glutamine + 5-[(5-phospho-1-deoxyribulos-1-ylamino)methylideneamino]-1-(5-phosphoribosyl)imidazole-4-carboxamide -> 5-Amino-1-(5-Phospho-D-ribosyl)imidazole-4-carboxamide + D-erythro-1-(Imidazol-4-yl)glycerol 3-phosphate + L-Glutamate + H+  (cytosol)
   Genes: APECO1_RS11250 and APECO1_RS11260

7. Imidazoleglycerol-phosphate dehydratase, EC 4.2.1.19
   D-erythro-1-(Imidazol-4-yl)glycerol 3-phosphate -> H2O + 3-(Imidazol-4-yl)-2-oxopropyl phosphate  (cytosol)
   Genes: APECO1_RS11245

8. Histidinol-phosphate transaminase, EC 2.6.1.9
   L-Glutamate + 3-(Imidazol-4-yl)-2-oxopropyl phosphate -> 2-Oxoglutarate + L-Histidinol phosphate  (cytosol)
   Genes: APECO1_RS11240

9. Histidinol-phosphatase, EC 3.1.3.15
   H2O + L-Histidinol phosphate -> L-Histidinol + Phosphate  (cytosol)
   Genes: APECO1_RS11245

10. Histidinol dehydrogenase, EC 1.1.1.23
   H2O + L-Histidinol + 2 Nicotinamide adenine dinucleotide -> 3 H+ + L-Histidine + 2 Nicotinamide adenine dinucleotide - reduced  (cytosol)
   Genes: APECO1_RS11235